OptFlux repository model AraGEM: Xylose drain (Hemicellulose)
Organism: Arabidopsis thaliana
1 reaction.

1. Bc5
   D-Xylose_c [cytosol] => D-Xylose_biomass [biomass]